Lactate and lactylation in tumor immune suppression and drug resistance
Roles of lactate and lactylation in tumor immune suppression and drug resistance. Jiaqi Li, et al. Front Immunol. 2026 May 29;17(NA). PMC13260245, F1

Glycolytic pathway and lactate production in tumor cells

Possible Homo sapiens genes, matched automatically to the figure's text: PDK1, PDK3, PDK4, LDHA
